A KEGG ortholog group

## Functional classification
  KEGG Orthology (KO) > Brite Hierarchies > Protein families: signaling and cellular processes > Exosome
  KEGG Orthology (KO) > Brite Hierarchies > RNA family > Non-coding RNAs
  Exosome > Exosomal RNA > Exosomal RNA of ovarian cancer cells
  Non-coding RNAs > Other eukaryotic RNA > Micro RNA

Name of this ortholog: microRNA 634
KEGG ortholog K17162
Symbol: MIR634

## Genes in model organisms
  Homo sapiens (human): MIR634

## References
  Wang P et al. The changes of microRNA expression profiles and tyrosinase related proteins in MITF knocked down melanocytes. Mol Biosyst 8:2924-31 (2012) doi:10.1039/c2mb25228g
  Guo J et al. Expression of miR-634 in gastric carcinoma and its effects on proliferation, migration, and invasion of gastric cancer cells. Cancer Med 7:776-787 (2018) doi:10.1002/cam4.1204
